EC 3.4.21.109: matriptase (BRENDA) (part 1 of 8)
Reaction: cleaves various synthetic substrates with Arg or Lys at the P1 position and prefers small side-chain amino acids, such as Ala and Gly, at the P2 position
Class: Hydrolases > Acting on peptide bonds (peptidases) > Serine endopeptidases
Synonyms: Epi/MTP, epithin, epithin/matriptase, influenza virus-activating protease, matriptase, matriptase-1, matriptase-2, matriptase-3, matriptase1, matriptase1a, membrane-type serine protease 1, membrane-type serine protease 1/matripase, membrane-type serine protease-1, membrane-type serine protease1, membrane-type serine proteinase matripase, membrane-type serine proteinase matriptase, More, MT-2, MT-SP-1, MT-SP1, MT-SP1/matripase, MT2, prostamin, PRSS14, r-matripase, serine protease matriptase-2, serine protease SNC19/matripase, SNC19, ST-14, ST14, suppression of tumorigenecity 14, suppressor of tumorigenicity 14, suppressor of tumorigenicity 14 protein, suppressor of tumorigenicity-14, TADG-15, TADG15, TMPRSS6, transmembrane serine protease 6, tumor-associated differentially expressed gene-15, tumor-associated type II transmembrane serine protease, type 2 transmembrane serine protease, type II transmembrane protease, type II transmembrane serine protease

Sun, J.; Pons, J.; Craik, C.S. Potent and selective inhibition of membrane-type serine protease 1 by human single-chain antibodies (2003), Biochemistry, 42, 892-900.
Organisms: Homo sapiens
Natural substrates and products: degrades extracellular matrix
Substrates and products: methyl-sulfonyl-D-cyclo-hexyltyrosyl-glycyl-L-arginine-4-nitroanilide + H2O -> ?
Inhibitors (-): single chain variable fragment of antibodies (different variants)
Source tissue: HeLa cell; PC-3 cell; prostate
Names used: membrane-type serine protease 1; MT-SP-1

Benaud, C.; Dickson, R.B.; Lin, C.Y. Regulation of the activity of matriptase on epithelial cell surfaces by a blood-derived factor (2001), Eur. J. Biochem., 268, 1439-1447.
Organisms: Homo sapiens
Protein: ST14 (Q9Y5Y6)
Natural substrates and products: degrades extracellular matrix
Substrates and products: N-tert-butoxy-carbonyl-Gln-Ala-Arg-7-amido-4-methylcoumarin -> N-tert-butoxy-carbonyl-Gln-Ala-Arg + 7-amino-4-methylcoumarin
Activators (+): serum (from human, horse, mouse, rat, rabbit, duck, chicken, goat, calf, turtle and foetal bovine serum, leads to increase of the level of the active two-chain form)
Inhibitors (-): hepatocyte growth factor activator inhibitor-1 (i.e. HAI-1, binding is reversible and acid labile)
Source tissue: 184A1N4 cell (nontumorigenic mammary epithelial cells); epithelial cell; mamma; MCF-10A cell; milk; T47D cell
Post-translational modification: proteolytic modification (zymogen is activated by proteolytic cleavage)
Subunits: dimer (1 * 70000 + 1 * 240000, complex purified from milk, SDS-PAGE); monomer (1 * 80000 noncomplexed enzyme from T47D cells, SDS-PAGE)
Molecular weight: 70000 Da (1 * 70000 + 1 * 240000, complex purified from milk, SDS-PAGE); 80000 Da (noncomplexed form purified from T47D cells, SDS-PAGE); 95000 Da (complexed with HAI-1, purified from milk, SDS-PAGE); 240000 Da (1 * 70000 + 1 * 240000, complex purified from milk, SDS-PAGE)

Lin, C.Y.; Anders, J.; Johnson, M.; Sang, Q.A.; Dickson, R.B. Molecular cloning of cDNA for matriptase, a matrix-degrading serine protease with trypsin-like activity (1999), J. Biol. Chem., 274, 18231-18236.
Organisms: Homo sapiens
Protein: ST14 (Q9Y5Y6)
Natural substrates and products: degrades extracellular matrix, matriptase-binding protein is a Kunitz-type serine protease inhibitor
Substrates and products: N-tert-butoxycarbonyl-benzyl-Asp-Pro-Arg-7-amido-4-methylcoumarin + H2O -> N-tert-butoxycarbonyl-benzyl-Asp-Pro-Arg + 7-amino-4-methylcoumarin; N-tert-butoxycarbonyl-benzyl-Glu-Gly-Arg-7-amido-4-methylcoumarin + H2O -> N-tert-butoxycarbonyl-benzyl-Glu-Gly-Arg + 7-amino-4-methylcoumarin; N-tert-butoxycarbonyl-Gln-Ala-Arg-7-amido-4-methylcoumarin + H2O -> N-tert-butoxycarbonyl-Gln-Ala-Arg + 7-amino-4-methylcoumarin; N-tert-butoxycarbonyl-Gly-Lys-Arg-7-amido-4-methylcoumarin + H2O -> N-tert-butoxycarbonyl-Gly-Lys-Arg + 7-amino-4-methylcoumarin; N-tert-butoxycarbonyl-Leu-Arg-Arg-7-amido-4-methylcoumarin + H2O -> N-tert-butoxycarbonyl-Leu-Arg-Arg + 7-amino-4-methylcoumarin; N-tert-butoxycarbonyl-Leu-Gly-Arg-7-amido-4-methylcoumarin + H2O -> N-tert-butoxycarbonyl-Leu-Gly-Arg + 7-amino-4-methylcoumarin; N-tert-butoxycarbonyl-Leu-Ser-Thr-Arg-7-amido-4-methylcoumarin + H2O -> N-tert-butoxycarbonyl-Leu-Ser-Thr-Arg + 7-amino-4-methylcoumarin; N-tert-butoxycarbonyl-Phe-Ser-Arg-7-amido-4-methylcoumarin + H2O -> N-tert-butoxycarbonyl-Phe-Ser-Arg + 7-amino-4-methylcoumarin; N-tert-butoxycarbonyl-Val-Pro-Arg-7-amido-4-methylcoumarin + H2O -> N-tert-butoxycarbonyl-Val-Pro-Arg + 7-amino-4-methylcoumarin; succinyl-Ala-Phe-Lys-7-amido-4-methylcoumarin + H2O -> succinyl-Ala-Phe-Lys + 7-amino-4-methylcoumarin
Source tissue: milk
Post-translational modification: glycoprotein (3 potential N-glycosylation sites)
Molecular weight: 75000 Da (calculated from nucleic acid sequence); 95000 Da (complex can be converted by boiling to matriptase plus a 40000 Da protein doublet)
pH optimum: 8.5 (assay at)
Temperature optimum: 25 °C (assay at)

Lin, C.Y.; Anders, J.; Johnson, M.; Dickson, R.B. Purification and characterization of a complex containing matriptase and a Kunitz-type serine protease inhibitor from human milk (1999), J. Biol. Chem., 274, 18237-18242.
Organisms: Homo sapiens
Natural substrates and products: involved in multiple aspects of tumor progression and cancer invasion
Localisation: plasma membrane
Source tissue: epithelium; mammary gland; milk; no activity in foreskin fibroblasts or HT-1080 fibrosacroma cells
Molecular weight: 85000 Da (and 95000 Da, SDS-PAGE, complex derived from milk); 95000 Da (and 85000 Da, SDS-PAGE, complex derived from milk)
Purification: partial

Takeuchi, T.; Harris, J.L.; Huang, W.; Yan, K.W.; Coughlin, S.R.; Craik, C.S. Cellular localization of membrane-type serine protease 1 and identification of protease-activated receptor-2 and single-chain urokinase-type plasminogen activator as substrates (2000), J. Biol. Chem., 275, 26333-26342.
Organisms: Homo sapiens
Substrates and products: Arg-Xaa-Ser-Arg-Ala + H2O -> Arg-Xaa-Ser + Arg-Ala (X: non-basic amino acid, good substrate); Lys-Xaa-Ser-Arg-Ala + H2O -> Lys-Xaa-Ser + Arg-Ala (X: non-basic amino acid, good substrate); preferred amino acid residues: at P4 position: Lys and Arg, at P3 position: basic residues and Glu, at P2 position: Gly, Ser and Phe; single-chain urokinase-type plaminogen activator + H2O -> ? (is activated by matriptase); Xaa-Arg-Ser-Arg-Ala + H2O -> Xaa-Arg-Ser + Arg-Ala (X: non-basic amino acid, good substrate); Xaa-Lys-Ser-Arg-Ala + H2O -> Xaa-Lys-Ser + Arg-Ala (X: non-basic amino acid, good substrate)
Localisation: membrane
Source tissue: HeLa cell; PC-3 cell
Molecular weight: 80000 Da (SDS-PAGE, recombinant protease domain); 85000 Da (SDS-PAGE, full length enzyme)
Names used: membrane-type serine protease 1; MT-SP-1

Lee, S.L.; Dickson, R.B.; Lin, C.Y. Activation of hepatocyte growth factor and urokinase/plasminogen activator by matriptase, an epithelial membrane serine protease (2000), J. Biol. Chem., 275, 36720-36725.
Organisms: Homo sapiens
Protein: ST14 (Q9Y5Y6)
Natural substrates and products: initiator of matrix-degrading protein cascade, activates hepatocyte growth factor scattering factor
Substrates and products: hepatocyte growth factor + H2O -> ?; cleaves synthetic substrates with arginine or lysine as their P1 sites and prefers small side chain amino acids, such as Ala and Gly, at P2 sites; N-succinyl-Ala-Phe-Lys-7-amido-4-methylcoumarin + H2O -> N-succinyl-Ala-Phe-Lys + 7-amino-4-methylcoumarin; N-tert-butoxycarbonyl-gamma-benzyl-Glu-Ala-Arg-7-amido-4-methylcoumarin + H2O -> N-tert-butoxycarbonyl-gamma-benzyl-Glu-Ala-Arg + 7-amino-4-methylcoumarin; N-tert-butoxycarbonyl-gamma-benzyl-Glu-Gly-Arg-7-amido-4-methylcoumarin + H2O -> N-tert-butoxycarbonyl-gamma-benzyl-Glu-Gly-Arg + 7-amino-4-methylcoumarin; N-tert-butoxycarbonyl-Gln-Ala-Arg 7-amido-4-methylcoumarin + H2O -> N-tert-butoxycarbonyl-Gln-Ala-Arg + 7-amino-4-methylcoumarin; N-tert-butoxycarbonyl-Leu-Gly-Arg-7-amido-4-methylcoumarin + H2O -> N-tert-butoxycarbonyl-Leu-Gly-Arg + 7-amino-4-methylcoumarin; plasminogen + H2O -> ?; pro-urokinase plasminogen activator + H2O -> ?
KM: 0.00381 mM for N-tert-butoxycarbonyl-gamma-benzyl-Glu-Ala-Arg-7-amido-4-methylcoumarin (pH 8.5); 0.00489 mM for N-tert-butoxycarbonyl-Gln-Ala-Arg 7-amido-4-methylcoumarin (pH 8.5); 0.0136 mM for N-tert-butoxycarbonyl-Leu-Gly-Arg-7-amido-4-methylcoumarin (pH 8.5); 0.0335 mM for N-tert-butoxycarbonyl-Gln-Ala-Arg 7-amido-4-methylcoumarin (pH 8.5); 0.0475 mM for N-tert-butoxycarbonyl-gamma-benzyl-Glu-Gly-Arg-7-amido-4-methylcoumarin (pH 8.5); 0.0699 mM for N-succinyl-Ala-Phe-Lys-7-amido-4-methylcoumarin (pH 8.5)
Source tissue: milk
Molecular weight: 70000 Da (SDS-PAGE)

Benaud, C.; Oberst, M.; Hobson, J.P.; Spiegel, S.; Dickson, R.B.; Lin, C.Y. Sphingosine 1-phosphate, present in serum-derived lipoproteins, activates matriptase (2002), J. Biol. Chem., 277, 10539-10546.
Organisms: Homo sapiens
Natural substrates and products: degrades extracellular matrix
Activators (+): C2 ceramide 1-phosphate (weaker activator than sphingosine 1-phosphate, activation at 0.000237 mM); C8 ceramide 1-phosphate (weaker activator than sphingosine 1-phosphate, activation at 0.001 mM); dihydrosphingosine 1-phosphate (weaker activator than sphingosine 1-phosphate); lysophosphatidic acid (weaker activator than sphingosine 1-phosphate); sphingosine 1-phosphate (activation at 0.00001 mg/ml, activation is dependent on Ca2+); sphingosine phosphocholine (weaker activator than sphingosine 1-phosphate)
Source tissue: epithelium
Molecular weight: 70000 Da (non-complexed form, SDS-PAGE); 120000 Da (complexed form, SDS-PAGE)
Cloning: expression in MDA-MB-435 breast caner cells

Friedrich, R.; Fuentes-Prior, P.; Ong, E.; Coombs, G.; Hunter, M.; Oehler, R.; Pierson, D.; Gonzalez, R.; Huber, R.; Bode, W.; Madison, E.L. Catalytic domain structures of MT-SP1/matriptase, a matrix-degrading transmembrane serine proteinase (2002), J. Biol. Chem., 277, 2160-2168.
Organisms: Homo sapiens
Natural substrates and products: degrades extracellular matrix
Source tissue: PC-3 cell
Crystal structure: complexed with benzamidine or bovine panreatic trypsin inhibitor, hanging drop vapor diffusion method
Names used: MT-SP1/matripase

Oberst, M.D.; Williams, C.A.; Dickson, R.B.; Johnson, M.D.; Lin, C.Y. The activation of matriptase requires its noncatalytic domains, serine protease domain, and its cognate inhibitor (2003), J. Biol. Chem., 278, 26773-26779.
Organisms: Homo sapiens
Post-translational modification: proteolytic modification (one-chain zymogen is converted to an active two-chain protease, enzyme with mutation in its catalytic triad is unable to undergo this activational cleavage)
Variants: D482Y (inhibited activation of matriptase); D519Y (inhibited activation of matriptase); D555Y (inhibited activation of matriptase); D598Y (inhibited activation of matriptase); G149N (results in production of only nonprocesse, full-lenth matriptase); N109Q (no reduced formation of matriptase-HAI-1-complex); N302Q (reduced formation of matriptase-HAI-1-complex); N485Q (no reduced formation of matriptase-HAI-1-complex); N772Q (reduced formation of matriptase-HAI-1-complex)

List, K.; Szabo, R.; Wertz, P.W.; Segre, J.; Haudenschild, C.C.; Kim, S.Y.; Bugge, T.H. Loss of proteolytically processed filaggrin caused by epidermal deletion of matriptase/MT-SP1 (2003), J. Cell. Biol., 163, 901-910.
Organisms: Mus musculus
Natural substrates and products: component of the profilaggrin-processing pathway and a key regulator of terminal epidermal differentiation, involved in lipid matrix formation, cornified envelope morphogenesis and stratum corneum desquamation
Source tissue: epidermis; skin

Enyedy, I.J.; Lee, S.L.; Kuo, A.H.; Dickson, R.B.; Lin, C.Y.; Wang, S. Structure-based approach for the discovery of bis-benzamidines as novel inhibitors of matriptase (2001), J. Med. Chem., 44, 1349-1355.
Organisms: Homo sapiens
Protein: ST14 (Q9Y5Y6)
Natural substrates and products: degrades extracellular matrix
Substrates and products: N-tert-butoxycarbonyl-Gln-Ala-Arg-7-amido-4-methylcoumarin + H2O -> N-tert-butoxycarbonyl-Gln-Ala-Arg + 7-amino-4-methylcoumarin
Inhibitors (-): hexamidine (and its structural analogs)
Ki: 0.000924 mM for hexamidine (pH 8.5)

Szabo, R.; Netzel-Arnett, S.; Hobson, J.P.; Antalis, T.M.; Bugge, T.H. Matriptase-3 is a novel phylogenetically preserved membrane-anchored serine protease with broad serpin reactivity (2005), Biochem. J., 290, 231-242.
Organisms: Homo sapiens, Mus musculus
Substrates and products: Bovine serum albumin + H2O -> ? [Mus musculus]; casein + H2O -> ? [Mus musculus]; denatured collagen + H2O -> ? [Mus musculus]; H-Glu-Gly-Arg-p-nitroanilide + H2O -> H-Glu-Gly + Arg-p-nitroanilide (low activity) [Mus musculus]; Suc-Ala-Ala-Pro-Arg-p-nitroanilide + H2O -> Suc-Ala-Ala-Pro + Arg-p-nitroanilide (low activity) [Mus musculus]; Suc-Ala-Ala-Pro-Lys-p-nitroanilide + H2O -> Suc-Ala-Ala-Pro-Lys + p-nitroaniline [Mus musculus]; Z-Phe-Val-Arg-p-nitroanilide + H2O -> Z-Phe-Val + Arg-p-nitroanilide [Mus musculus]
Inhibitors (-): alpha1 proteinase (formation of a stable inhibitor complex) [Mus musculus]; alpha2-antiplasmin (formation of a stable inhibitor complex) [Mus musculus]; antithrombin III (formation of a stable inhibitor complex) [Mus musculus]; hepatocyte growth factor activator inhibitor I [Mus musculus]; plasminogen activator inhibitor-1 (formation of a stable inhibitor complex) [Mus musculus]; Protein C inhibitor (formation of a stable inhibitor complex) [Mus musculus]
KM: 240 mM for Suc-Ala-Ala-Pro-Arg-p-nitroanilide [Mus musculus]; 534 mM for Suc-Ala-Ala-Pro-Lys-p-nitroanilide [Mus musculus]
Localisation: cell surface [Mus musculus]; membrane (transmembrane protein, composed of a short N-terminal cytoplasmic region followed by a transmembrane domain) [Mus musculus]
Source tissue: brain [Mus musculus, Homo sapiens]; epididymis [Mus musculus]; eye [Mus musculus]; heart [Mus musculus]; lung [Homo sapiens]; ovary [Mus musculus, Homo sapiens]; prostate [Mus musculus]; salivary gland [Mus musculus, Homo sapiens]; skeletal muscle [Mus musculus]; skin [Mus musculus]; testis [Mus musculus, Homo sapiens]; thymus [Mus musculus]; trachea [Homo sapiens]; uterus [Mus musculus]
Post-translational modification: glycoprotein (N-glycosylated) [Mus musculus]
Subunits: x * 90000, SDS-PAGE [Mus musculus]
Molecular weight: 90000 Da (x * 90000, SDS-PAGE) [Mus musculus]
Cloning: activated matriptase-3 serine protease domain expressed in insect cells, expression in COS7 cells [Mus musculus]
Purification: activated matriptase-3 serine protease domain expressed in Spodoptera frugiperda Sf9 cells [Mus musculus]
Names used: matriptase-3 [Mus musculus, Homo sapiens]

Oberst, M.D.; Chen, L.L.; Kiyomiya, K.; Williams, C.A.; Lee, M.; Johnson, M.D.; Dickson, R.B.; Lin, C. HAI-1 regulates activation and expression of matriptase, a membrane-bound serine protease (2005), Am. J. Physiol., 289, C462-C470.
Organisms: Homo sapiens
Activators (+): hepatocyte growth factor activator inhibitor-1; sphingosine 1-phosphate (mediates translocation of the enzyme to cell-cell junctions, sphingosine 1-phosphate-induced matripase activation is enhancend by reduced hepatocyte growth factor activator inhibitor-1 expression)
Inhibitors (-): hepatocyte growth factor activator inhibitor-1
Source tissue: 184A1N4 cell (proportional increases or decreases in matripase and hepatocyte growth factor activator inhibitor-1)
Variants: D799A (matripase mutant altered in the substrate binding pocket, is able to traffic in the absence of hepatocyte growth factor activator inhibitor-1); S805A (matripase mutant altered in the catalytic triad, is able to traffic in the absence of hepatocyte growth factor activator inhibitor-1)
Molecular weight: 70000 Da (immunoblotting, latent NH2 terminal processed form matripase); 85000 Da (immunoblotting, full-length hepatocyte growth factor activator inhibitor-1 complexed with the serine protease domain of matripase); 93000 Da (immunoblotting, latent full-length matripase); 120000 Da (immunoblotting, 70000 active matripase plus full-length hepatocyte growth factor activator inhibitor-1)
Cloning: into vector pcDNA3.1, expressed in BT549 breast cancer cells
Application: medicine (multiple roles for hepatocyte growth factor activator inhibitor-1 to regulate matripase, including its proper expression, intracellular trafficking, activation and inhibition)

Tsuzuki, S.; Murai, N.; Miyake, Y.; Inouye, K.; Hirayasu, H.; Iwanaga, T.; Fushiki, T. Evidence for the occurrence of membrane-type serine protease 1/matriptase on the basolateral sides of enterocytes (2005), Biochem. J., 388, 679-687.
Organisms: Rattus norvegicus
Source tissue: enterocyte; epithelial cell (basolateral sides); jejunum
Molecular weight: 90000 Da (Western blot analysis, post-translational processed enzyme, cleavage between Gly149 and Ser150 within the SEA domain); 110000 Da (Western blot analysis, unprocessed enzyme)
Cloning: into vector pcMT-SP1 MycHis and MT-SP1wt, expressed in COS-1 monkey kidney cells
Purification: vector pcMT-SP1 MycHis by Ni2+ charged resin
Application: medicine (possibly controlls epithelial-cell turnover by regulating cell-cell and/or cell-substratum adhesions)
Names used: membrane-type serine protease 1/matripase; MT-SP1/matripase

Ahmed, S.; Jin, X.; Yagi, M.; Yasuda, C.; Sato, Y.; Higashi, S.; Lin, C.Y.; Dickson, R.B.; Miyazaki, K. Identification of membrane-bound serine proteinase matriptase as processing enzyme of insulin-like growth factor binding protein-related protein-1 (IGFBP-rP1/angiomodulin/mac25) (2006), FEBS J., 273, 615-627.
Organisms: Homo sapiens
Natural substrates and products: Gelatin + H2O -> ?; insulin-like growth factor binding protein-related protein-1 + H2O -> ? (proteolytical cleavage on the cell surface of a a single-chain IGFB-rP1 to a two-chain form, consisting of a 25 kDa chain and an 8 kDa chain, changing its biological in modulation of cellular adhesion and growth in an IGF/insulin-dependent or independent manner, as well as tumor-suppressive activity, the soluble form of active matriptase cleaves IGFBP-rP1 but HAI-1 or some other inhibitors block its activity in culture medium, overview)
Substrates and products: insulin growth factor binding protein-related protein-1 + H2O -> ? (cleaved by the soluble form of active matripase); insulin-like growth factor binding protein-related protein-1 + H2O -> ? (i.e. IGFBP-rP1 or angiomodulin or mac25)
Inhibitors (-): 4-(2-aminoethyl)benzenesulfonyl fluoride hydrochloride (inhibition of IGFBP-rP1 processing); Aprotinin (inhibition of IGFBP-rP1 processing); hepatocyte growth factor activator inhibitor-1 (HAI-1, forms complexes wih the enzyme in vivo); no inhibition of IGFBP-rP1 processing by leupeptin, pepstatin, and N-(R)-(2-(hydroxyaminocarbonyl)methyl)-4-methylpentanoyl-l-3-(2'-naphthyl)alaninyl-l-alanine 2-aminoethyl amide, i.e. TAPI-1; not inhibited by leupeptin, pepstatin and N-(R)-(2-(hydroxyaminocarbonyl)methyl)-4-methylpentanoyl-L-3-(2'-naphthyl)alaninyl-L-alanine 2-aminoethyl amide
Localisation: cell surface; membrane; membrane (bound); soluble
Source tissue: DLD-1 cell; DLD-1 cell (major amount of matripase); HEK-293 cell; HSC-4 cell; MKN-45 cell (major amount of matripase); MKN-45 cell (gastric carcinoma cells, high level expression of IGFBP-rP1-cleaving enzyme); no IGFBP-rP1 processing activity in HSC-4 cells, HEK-293 cells, HLE cells, MKN-45 cells, HT-1080 cells, EJ-1 cells, and ECV-304 cells, the soluble form of active matriptase cleaves IGFBP-rP1 but HAI-1 or some other inhibitors block its activity in culture medium; ovary adenocarcinoma cell line (major amount of matripase); OVISE cell (ovarian clear cell adenocarcinoma cells, high level expression of IGFBP-rP1-cleaving enzyme)
Variants: small interfering RNAs for matriptase efficiently block both the matriptase expression and the cleavage of IGBP-rP1 in OVISE cells
Subunits: x * 75000-80000, single-chain latent enzyme, SDS-PAGE, x * 95000-110000, active enzyme in complex with inhibitor HAI-1, SDS-PAGE
Molecular weight: 75000 Da (gelatin zymography, soluble active enzyme); 80000 Da (immunoblotting, membrane-bound enzyme); 95000 Da (gelatin zymography or immunoblotting, matripase/hepatocyte growth factor activator inhibitor complex); 110000 Da (gelatin zymography or immunoblotting, matripase/hepatocyte growth factor activator inhibitor complex)
Purification: by molecular-sieve chromatography, reverse-phase HPLC
Names used: membrane-type serine proteinase matripase; membrane-type serine proteinase matriptase; MT-SP1

Desilets, A.; Longpre, J.M.; Beaulieu, M.E.; Leduc, R. Inhibition of human matriptase by eglin c variants (2006), FEBS Lett., 580, 2227-2232.
Organisms: Homo sapiens
Substrates and products: benzyloxycarbonyl-Val-Pro-Arg-7-amido-4-methylcoumarin + H2O -> benzyloxycarbonyl-Val-Pro-Arg + 7-amino-4-methylcoumarin; Boc-Glu-Ala-Arg-7-amido-4-methylcoumarin + H2O -> Boc-Glu-Ala-Arg + 7-amino-4-methylcoumarin
Inhibitors (-): wild type eglin c has no effect; R1K'4-eglin (different eglin c variants with differing inhibitory potential versus matriptase, construction, expression and purification of eglin c variants and screening for inhibitory potency, overview, R1K'4-eglin has the wild-type Pro45 at P1 position and Tyr49 at P4' position residues replaced with Arg and Lys, respectively, leads to the production of a selective, high affinity and proteolytically stable inhibitor of matriptase, molecular modeling of enzyme-inhibitor complex, overview); R1K4-eglin (wild type eglin c with Pro45 at P1 position and Tyr49 residues at P4 position replaced with Arg and Lys respectively, most potent, selective, high affinity and proteolytically stable inhibitor); R4R1-eglin (with substituted P42 and L45 for arginine residues, variants containing an Arg or Lys at position 49 instead of the original Tyr residue show enhanced inhibition)
Ki: 0.000004 mM for R1K4-eglin; 0.000004 mM for R1K'4-eglin (pH 9.0, recombinant His-tagged amino acids 596-855 of matriptase); 0.000026 mM for R4R1-eglin
KM: steady-state kinetics
Localisation: membrane (matriptase is a type II transmembrane serine protease)
Source tissue: epithelial cancer cell (overexpression of the enzyme); epithelium
Molecular weight: 29000 Da (refolded zymogen)
pH optimum: 9 (assay at); 9-11 (purified enzyme)
Cloning: expression of His-tagged amino acids 596-855 of matriptase in Escherichia coli strain M15; into pQE-vecto and expressed in Escherichia coli M15 strain
Purification: by immobilized metal-chelate affinity chromatography and ion exchange chromatography; recombinant His-tagged amino acids 596-855 of matriptase from Escherichia coli strain M15 by metal affinity chromatography, dialysis, and anion exchange chromatography
Names used: the enzyme belongs ot the type II transmembrane serine protease family

Ihara, S.; Miyoshi, E.; Nakahara, S.; Sakiyama, H.; Ihara, H.; Akinaga, A.; Honke, K.; Dickson, R.B.; Lin, C.; Taniguchi, N. Addition of beta1-6 GlcNAc branching to the oligosaccharide attached to Asn 772 in the serine protease domain of matriptase plays a pivotal role in its stability and resistance against trypsin (2004), Glycobiology, 14, 139-146.
Organisms: Homo sapiens
Substrates and products: Gelatin + H2O -> ?; N-Ala-Ala-Ala-Tyr-7-amido-4-methylcoumarin + H2O -> ?; N-succinyl-Ala-Phe-Lys-7-amido-4-methylcoumarin + H2O -> ?; N-succinyl-Leu-Leu-Val-Tyr-7-amido-4-methylcoumarin + H2O -> ?; N-tert-butoxycarbonyl-gamma-benzyl-Glu-Ala-Arg-7-amido-4-methylcoumarin + H2O -> ?; N-tert-butoxycarbonyl-Gln-Ala-Arg-7-amido-4-methylcoumarin + H2O -> ?
Source tissue: MKN-45 cell; COS cell
Variants: N302Q (significant resistance to degradation in the N-acetylglucosminyltransferase V transfectants); N485Q (significant resistance to degradation in the N-acetylglucosminyltransferase V transfectants); N772Q (completely degraded in the N-acetylglucosminyltransferase V transfectants)
Purification: from N-acetylglucosminyltransferase V transfectant by immunoaffinity chromatography
Application: resistance to degradation and stabilization of beta1-6GlcNAc matripase are specifically due to the presence of beta1-6GlcNAc branching on the sugar chains, binds strongly to leukoagglutinating phytohemagglutinin, which preferentially recognizes beta1-6 GlcNAc branches of tri- or tetraantennary sugar chains, beta1-6 GlcNAc matriptase is resistant to autodegradation, as well as trypsin digestion, compared with matriptase purified from mock-transfected cells, N-glycosidase-F treatment of beta1-6 GlcNAc matriptase greatly reduces its resistance to degradation

Ito, Y.; Akinaga, A.; Yamanaka, K.; Nakagawa, T.; Kondo, A.; Dickson, R.B.; Lin, C.Y.; Miyauchi, A.; Taniguchi, N.; Miyoshi, E. Co-expression of matriptase and N-acetylglucosaminyltransferase V in thyroid cancer tissues - its possible role in prolonged stability in vivo by aberrant glycosylation (2006), Glycobiology, 16, 368-374.
Organisms: Homo sapiens
Activators (+): prolonged stabilization of matriptase by GnT-V-mediated glycosylation in vivo, thus extending its half-life and permitting it to play role in the early phases of papillary carcinoma, but not in its later phase progression, overview
Source tissue: carcinoma cell (the secretion of matriptase from cancer cells is increased via the action of GnT-V, i.e. UDP-N-acetylglucosamine:alpha-mannoside beta-1,6-N-acetylglucosaminyltransferase, overview); not in normal thyroid tissue; thyroid cancer cell (44.1% of papillary carcinomas, 15.4% of follicular adenomas, none follicular or anaplastic carcinomas); thyroid cancer cell (co-expression of matriptase and N-acetylglucosaminyltransferase V in thyroid cancer tissues, analysis of expression of GnT-V and matriptase in thyroid neoplasm tissues, papillary carcinoma and follicular carcinoma, overview)
Post-translational modification: glycoprotein (prolonged stabilization of matriptase by GnT-V-mediated glycosylation in vivo, thus extending its half-life and permitting it to play role in the early phases of papillary carcinoma, but not in its later phase progression, overview)
Stability: prolonged stabilization of matriptase by GnT-V-mediated glycosylation in vivo, thus extending its half-life and permitting it to play role in the early phases of papillary carcinoma, but not in its later phase progression, overview
Application: medicine (prolonged stabilization of matripase is stabilized by UDP-N-acetylglucosamine: alpha-mannoside beta-1,6-N-acetylglucosminyltransferase-mediated glycosylation in vivo, thus extending its halftime and permitting it to play role in the early phases of papillary carcinoma, but not in its later progression)

Suzuki, M.; Kobayashi, H.; Kanayama, N.; Saga, Y.; Suzuki, M.; Lin, C.Y.; Dickson, R.B.; Terao, T. Inhibition of tumor invasion by genomic down-regulation of matriptase through suppression of activation of receptor-bound pro-urokinase (2004), J. Biol. Chem., 279, 14899-14908.
Organisms: Homo sapiens
Substrates and products: pro-urokinase-type plasminogen activator + H2O -> ?
Inhibitors (-): antisense-matripase (significantly reduces matripase protein expression by 70-80%, anti-tumoral activity on HRA cells intraperitoneal injected into nude mice)
Source tissue: ovary cancer cell line (HRA cell)
Molecular weight: 100000 Da (immunoblotting, matripase-hepatocyte growth factor activator inhibitor-1 complex)
Application: medicine (matripase mediates cell invasion through activation of receptor-bound pro-urokinase-type plasminogen activator)

Jin, X.; Hirosaki, T.; Lin, C.Y.; Dickson, R.B.; Higashi, S.; Kitamura, H.; Miyazaki, K. Production of soluble matriptase by human cancer cell lines and cell surface activation of its zymogen by trypsin (2005), J. Cell. Biochem., 95, 632-647.
Organisms: Homo sapiens
Substrates and products: Boc-Glu-Ala-Arg-7-amido-4-methylcoumarin + H2O -> ?; Gelatin + H2O -> ?
Activators (+): Epidermal growth factor (stimulates the release of matripase/hepatocyte growth factor activator inhibitor-1 complexes); Trypsin (activates membrane-bound, latent matripase on the cell surface)
Localisation: cell surface; membrane
Source tissue: breast carcinoma cell; BT-20 cell (low level); Colo-201 cell (high level); colonic cancer cell line; DLD-1 cell (high level); KATO-III cell (low level); MCF-7 cell (low level); MKN-1 cell (low level); MKN-28 cell (low level); MKN-45 cell (high level); MKN-74 cell (high level); stomach carcinoma cell line, low level in AZ521 cell, SCH cell, STKM-2 cell, MDA-MB cell, MMK-29 cell, YLC cell, KKI-cell, LU-65 cell and A549 cell,high level in STKM-1, RCM-1 cell, LU-99 cell and VMRC-LCP cell; NUGC-3 cell (low level); SW-480 cell (high level); WiDr cell (high level)
Molecular weight: 75000 Da (by immunoblotting or zymography)

Zeng, L.; Cao, J.; Zhang, X. Expression of serine protease SNC19/matriptase and its inhibitor hepatocyte growth factor activator inhibitor type 1 in normal and malignant tissues of gastrointestinal tract (2005), World J. Gastroenterol., 11, 6202-6207.
Organisms: Homo sapiens
Inhibitors (-): hepatocyte growth factor activator inhibitor-1
Source tissue: gastrointestinal tract (in cancer tissue the expression of serine protease SNC19/matripase and hepatocyte growth factor activator inhibitor-1 is significantly lower than in the corresponding adjacent normal tissue, the ratio, however, shows no difference between normal and malingant tissue)
Application: medicine (expression of serine protease SNC19/matripase and hepatocyte growth factor is decreased in gastrointestinal cancer tissues compared to their normal counterparts, decreased expression may correlate with invasion and lymph node metastasis)
Names used: serine protease SNC19/matripase

Netzel-Arnett, S.; Currie, B.M.; Szabo, R.; Lin, C.Y.; Chen, L.M.; Chai, K.X.; Antalis, T.M.; Bugge, T.H.; List, K. Evidence for a matriptase-prostasin proteolytic cascade regulating terminal epidermal differentiation (2006), J. Biol. Chem., 281, 32941-32945.
Organisms: Mus musculus
Natural substrates and products: matriptase, a type II transmembrane serine protease, and prostasin, a glycosylphosphatidylinositol-anchored membrane serine protease, are both required for processing of the epidermis-specific polyprotein, profilaggrin, stratum corneum formation, and acquisition of epidermal barrier function, matriptase, an autoactivating protease, acts upstream from prostasin to initiate a zymogen cascade that is essential for epidermal differentiation, overview; pro-prostasin + H2O -> prostasin + propeptide of prostasin (soluble matriptase efficiently converts soluble prostasin zymogen to an active two-chain form, prostasin is exclusively found in the zymogen form in matriptase-deficient epidermis); profilaggrin + H2O -> filaggrin + propeptide of filaggrin
Substrates and products: matriptase performs autoactivation; pro-prostasin + H2O -> prostasin + propeptide of prostasin (cleavage after Arg12 within the amino acid sequence QPR12-ITG)
Localisation: membrane (matriptase is a type II transmembrane trypsin-like serine protease); soluble
Source tissue: epidermis; hair follicle; skin; stratum corneum
Post-translational modification: proteolytic modification (matriptase performs autoactivation)
pH optimum: 8.5 (assay at)
Temperature optimum: 37 °C (assay at)